Pinosylvin
KEGG compound C01745
Also called: 3,5-Stilbenediol

## Properties
* Formula: C14H12O2
* Exact mass: 212.0837
* Mol weight: 212.24

## Reactions
* 3 Malonyl-CoA + Cinnamoyl-CoA <=> 4 CoA + Pinosylvin + 4 CO2 (R02505, EC 2.3.1.146)

## Pathways
* Stilbenoid, diarylheptanoid and gingerol biosynthesis (map00945)
* Biosynthesis of secondary metabolites (map01110)

## Classification
* Lipids > PK  Polyketides > PK13 Aromatic polyketides > PK1309 Diphenyl ethers, biphenyls, dibenzyls and stilbenes
* Phytochemical compounds > Shikimate / acetate-malonate pathway derived compounds > Stilbenoids > Stilbenes
* Secondary metabolites in pathway maps [br08011.html] > Biosynthetic pathways and modules of secondary metabolites

## Cross-references
* CAS: 102-61-4
* PubChem: 4879
* ChEBI: 17323 36011
* LIPIDMAPS: LMPK13090001
* KNApSAcK: C00002897
* NIKKAJI: J10.798K
